RHEA:38959: acyl-CoA oxidase

Enzyme classification: EC 1.3.3.6, acyl-CoA oxidase
Equation: a 2,3-saturated acyl-CoA + O2 = a (2E)-enoyl-CoA + H2O2
Left side:
- a 2,3-saturated acyl-CoA [3-substituted propionyl-CoA(4−)]: CHEBI:65111; formula C24H35N7O17P3SR, charge -4; SMILES [1*]CCC(=O)SCCNC(=O)CCNC(=O)[C@H](O)C(C)(C)COP(=O)([O-])OP(=O)([O-])OC[C@H]1O[C@@H](n2cnc3c(N)ncnc32)[C@H](O)[C@@H]1OP(=O)([O-])[O-]
- O2 [dioxygen]: CHEBI:15379; formula O2, charge 0; SMILES O=O
Right side:
- a (2E)-enoyl-CoA [2,3-trans-enoyl CoA(4−)]: CHEBI:58856; formula C24H33N7O17P3SR, charge -4; SMILES [1*]/C=C/C(=O)SCCNC(=O)CCNC(=O)[C@H](O)C(C)(C)COP(=O)([O-])OP(=O)([O-])OC[C@H]1O[C@@H](n2cnc3c(N)ncnc32)[C@H](O)[C@@H]1OP(=O)([O-])[O-]
- H2O2 [hydrogen peroxide]: CHEBI:16240; formula H2O2, charge 0; SMILES OO
Reaction SMILES (left to right): [1*]CCC(=O)SCCNC(=O)CCNC(=O)[C@H](O)C(C)(C)COP(=O)([O-])OP(=O)([O-])OC[C@H]1O[C@@H](N2C=NC3=C2N=CN=C3N)[C@H](O)[C@@H]1OP(=O)([O-])[O-].O=O>>[1*]/C=C/C(=O)SCCNC(=O)CCNC(=O)[C@H](O)C(C)(C)COP(=O)([O-])OP(=O)([O-])OC[C@H]1O[C@@H](N2C=NC3=C2N=CN=C3N)[C@H](O)[C@@H]1OP(=O)([O-])[O-].[H]OO[H]
Status: approved, chemically balanced.
Gene Ontology function: GO:0003997 acyl-CoA oxidase activity
Cross-references: MetaCyc RXN-11026; KEGG R00388
General form of 23 reaction(s):
- octanedioyl-CoA + O2 = (2E)-octenedioyl-CoA + H2O2 (RHEA:22952)
- dodecanedioyl-CoA + O2 = (2E)-dodecenedioyl-CoA + H2O2 (RHEA:39071)
- decanedioyl-CoA + O2 = (2E)-decenedioyl-CoA + H2O2 (RHEA:39087)
- tetradecanedioyl-CoA + O2 = (2E)-tetradecenedioyl-CoA + H2O2 (RHEA:40271)
- hexadecanedioyl-CoA + O2 = (2E)-hexadecenedioyl-CoA + H2O2 (RHEA:40275)
- glutaryl-CoA + O2 = (2E)-glutaconyl-CoA + H2O2 (RHEA:40315)
- (2S)-pristanoyl-CoA + O2 = (2E)-pristenoyl-CoA + H2O2 (RHEA:40459)
- (2S)-methylpentadecanoyl-CoA + O2 = 2-methyl-(2E)-pentadecenoyl-CoA + H2O2 (RHEA:40471)
- (8R)-8-hydroxynonanoyl-CoA + O2 = (2E,8R)-8-hydroxynonenoyl-CoA + H2O2 (RHEA:66208)
- asc-omegaC5-CoA + O2 = asc-omegaDeltaC5-CoA + H2O2 (RHEA:66212)
- asc-C7-CoA + O2 = asc-DeltaC7-CoA + H2O2 (RHEA:66216)
- asc-omegaC7-CoA + O2 = asc-omegaDeltaC7-CoA + H2O2 (RHEA:66220)
- asc-C9-CoA + O2 = asc-DeltaC9-CoA + H2O2 (RHEA:66224)
- asc-C13-CoA + O2 = asc-DeltaC13-CoA + H2O2 (RHEA:66228)
- IC-asc-C7-CoA + O2 = IC-asc-DeltaC7-CoA + H2O2 (RHEA:66232)
- IC-asc-C9-CoA + O2 = IC-asc-DeltaC9-CoA + H2O2 (RHEA:66236)
- (4E,8E)-10-(4-hydroxy-6-methoxy-7-methyl-3-oxo-1,3-dihydro-2-benzofuran-5-yl)-4,8-dimethyldeca-4,8-dienoyl-CoA + O2 = (2E,4E,8E)-10-(4-hydroxy-6-methoxy-7-methyl-3-oxo-1,3-dihydro-2-benzofuran-5-yl)-4,8-dimethyldeca-2,4,8-trienoyl-CoA + H2O2 (RHEA:67212)
- a very-long-chain 2,3-saturated fatty acyl-CoA + O2 = a very-long-chain (2E)-enoyl-CoA + H2O2 (RHEA:78847)
- a long-chain 2,3-saturated fatty acyl-CoA + O2 = a long-chain (2E)-enoyl-CoA + H2O2 (RHEA:78851)
- a medium-chain 2,3-saturated fatty acyl-CoA + O2 = a medium-chain (2E)-enoyl-CoA + H2O2 (RHEA:78855)
- a short-chain 2,3-saturated fatty acyl-CoA + O2 = a short-chain (2E)-enoyl-CoA + H2O2 (RHEA:78859)
- isoheptadecanoyl-coA + O2 = (2E)-15-methylhexadecenoyl-CoA + H2O2 (RHEA:86619)
- isopentadecanoyl-CoA + O2 = (2E)-13-methyltetradecenoyl-CoA + H2O2 (RHEA:86699)

Enzymes curated in Swiss-Prot (40 proteins, 22 organisms):
- Arabidopsis thaliana (Mouse-ear cress): ACX2, Acyl-coenzyme A oxidase 2, peroxisomal (O65201; physiological direction left-to-right; experimental; PMID:10571860); ACX1, Peroxisomal acyl-coenzyme A oxidase 1 (O65202; physiological direction left-to-right; experimental; PMID:10571860); ACX3, Acyl-coenzyme A oxidase 3, peroxisomal (P0CZ23); At3g06690, Putative acyl-coenzyme A oxidase At3g06690 (P0CZ24); ACX4, Acyl-coenzyme A oxidase 4, peroxisomal (Q96329; physiological direction left-to-right; experimental; PMID:10212254); ACX3.2, Putative acyl-coenzyme A oxidase 3.2, peroxisomal (Q9LMI7); ACX1.2, Putative peroxisomal acyl-coenzyme A oxidase 1.2 (Q9ZQP2)
- Caenorhabditis elegans: acox-1.1, Acyl-coenzyme A oxidase acox-1.1 (O62140; experimental; PMID:25775534, PMID:27551084, PMID:29537254, PMID:29863473)
- Drosophila melanogaster (Fruit fly): Acox1, Acyl-coenzyme A oxidase 1 (Q7KML2; physiological direction left-to-right; experimental; PMID:32169171)
- Homo sapiens (Human): ACOX3, Peroxisomal acyl-coenzyme A oxidase 3 (O15254; physiological direction left-to-right; experimental; PMID:29287774); ACOX1, Peroxisomal acyl-coenzyme A oxidase 1 (Q15067; physiological direction left-to-right; experimental; PMID:17603022, PMID:20195242, PMID:7876265); ACOX2, Peroxisomal acyl-coenzyme A oxidase 2 (Q99424; physiological direction left-to-right; experimental; PMID:29287774)
- Mus musculus (Mouse): Acox3, Peroxisomal acyl-coenzyme A oxidase 3 (Q9EPL9; physiological direction left-to-right; by similarity); Acox2, Peroxisomal acyl-coenzyme A oxidase 2 (Q9QXD1; physiological direction left-to-right; experimental; PMID:40963015); Acox1, Peroxisomal acyl-coenzyme A oxidase 1 (Q9R0H0; physiological direction left-to-right; curator inference; PMID:11855929, PMID:20195242, PMID:38760332)
- Oryctolagus cuniculus (Rabbit): ACOX2, Peroxisomal acyl-coenzyme A oxidase 2 (O02767; physiological direction left-to-right; experimental; PMID:9218493)
- Phascolarctos cinereus (Koala): ACOX1, Peroxisomal acyl-coenzyme A oxidase 1 (Q8HYL8; physiological direction left-to-right; experimental; PMID:12758125)
- Rattus norvegicus (Rat): Acox1, Peroxisomal acyl-coenzyme A oxidase 1 (P07872; physiological direction left-to-right; experimental; PMID:16672280, PMID:7503725, PMID:1400324, PMID:7462191, PMID:11872165); Acox2, Peroxisomal acyl-coenzyme A oxidase 2 (P97562; physiological direction left-to-right; curator inference; PMID:1400324); Acox3, Peroxisomal acyl-coenzyme A oxidase 3 (Q63448; physiological direction left-to-right; curator inference; PMID:1400324)
- Bos taurus (Bovine): ACOX1, Peroxisomal acyl-coenzyme A oxidase 1 (Q3SZP5; physiological direction left-to-right; by similarity)
- Candida glabrata (strain ATCC 2001 / BCRC 20586 / JCM 3761 / NBRC 0622 / NRRL Y-65 / CBS 138) (Yeast) (Nakaseomyces glabratus): POX1, Acyl-coenzyme A oxidase (Q6FY63)
- Candida maltosa (Yeast): POX4, Acyl-coenzyme A oxidase 4 (P05335); POX2, Acyl-coenzyme A oxidase 2 (Q00468)
- Candida tropicalis (Yeast): POX4, Acyl-coenzyme A oxidase 4 (P06598); POX5, Acyl-coenzyme A oxidase 5 (P08790); POX2, Acyl-coenzyme A oxidase 2 (P11356)
- Cavia porcellus (Guinea pig): ACOX1, Peroxisomal acyl-coenzyme A oxidase 1 (Q9Z1N0; physiological direction left-to-right; by similarity)
- Cucurbita maxima (Pumpkin) (Winter squash): Acx, Acyl-coenzyme A oxidase, peroxisomal (O64894)
- Debaryomyces hansenii (strain ATCC 36239 / CBS 767 / BCRC 21394 / JCM 1990 / NBRC 0083 / IGC 2968) (Yeast) (Torulaspora hansenii): POX1, Acyl-coenzyme A oxidase (Q6BRD5)
- Dictyostelium discoideum (Social amoeba): acox1, Peroxisomal acyl-coenzyme A oxidase 1 (Q54GQ6)
- Eremothecium gossypii (strain ATCC 10895 / CBS 109.51 / FGSC 9923 / NRRL Y-1056) (Yeast) (Ashbya gossypii): POX1, Acyl-coenzyme A oxidase (Q756A9)
- Kluyveromyces lactis (strain ATCC 8585 / CBS 2359 / DSM 70799 / NBRC 1267 / NRRL Y-1140 / WM37) (Yeast) (Candida sphaerica): POX1, Acyl-coenzyme A oxidase (Q6CKK7)
- Komagataella pastoris (Yeast) (Pichia pastoris): POX1, Acyl-coenzyme A oxidase (Q9Y7B1)
- Pongo abelii (Sumatran orangutan) (Pongo pygmaeus abelii): ACOX3, Peroxisomal acyl-coenzyme A oxidase 3 (Q5RAU0; physiological direction left-to-right; by similarity); ACOX1, Peroxisomal acyl-coenzyme A oxidase 1 (Q5RC19; physiological direction left-to-right; by similarity)
- Saccharomyces cerevisiae (strain ATCC 204508 / S288c) (Baker's yeast): POX1, Acyl-coenzyme A oxidase (P13711)
- Yarrowia lipolytica (strain CLIB 122 / E 150) (Yeast) (Candida lipolytica): POX1, Acyl-coenzyme A oxidase 1 (O74934); POX2, Acyl-coenzyme A oxidase 2 (O74935); POX3, Acyl-coenzyme A oxidase 3 (O74936)

Literature: PMID:7462191
